Hh-Wg-Egfr-one-level-reduced (GINsim logical model, repository ozlembahar/devo-logic)


Species
- Hh: symbol Hh_ex; levels 0-1; fixed
- Wg_ex: levels 0-1; fixed
- Spitz: symbol Spi; levels 0-1; fixed. The primary DER activating ligand is SPI (Spitz). SPI is responsible for DER activation in most tissues.  SPI is produced as an inactive membrane precursor and is ubiquitously expressed. The active secreted form of Spitz is produced by tightly regulated cleavage of the membrane-bound precursor.Even when expressed at high levels, the precursor form is inactive. The spatial and temporal pattern of DER activation thus depends on the regulated processing of SPI. SPI precursor is normally retained in the endoplasmic reticulum, before trafficking from the endoplasmic reticulum to the Golgi compartme
- Aos: levels 0-1; fixed
- Patched: symbol Ptc; levels 0-1. In the embryo, the distribution of Hh is regulated by the receptor Patched (Ptc).  In the absence of Hh binding, Ptc suppresses the function of Smoothened (Smo) (Taipale et al., 2002).  ﻿Although Ptc represses gsb expression in row 4 cells, this regulatory interaction is absent in row 5 cells and both genes are expressed.  ﻿Although Ptc represses gsbexpression in row 4 cells, this regulatory interaction is absent in row 5 cells and both genes are expressed (Fig. 4). The ability of cells in row 5 to express gsb, in spite of the presence of Ptc, enables these cells to assume row 5 rather than ro
- Smo: levels 0-1
- Pka: levels 0-1
- Ci: symbol Ci_act; levels 0-1. Cubitus interruptus (Ci) is the downstream transcription factor of Hh signalling (Hosono et al., 2003).  Ci exists in an activatory and an inhbitory forms.  Th node Ci here represents the activatory form. Hh signalling prmotes promotes the development of VM and FB via Ci (Azpiazu et al., 1996 ; Reichmann et al.,1998).
- wg: levels 0-1
- Ci: symbol Ci_rep; levels 0-1. Cubitus interruptus (Ci) is the downstream transcription factor of Hh signalling (Hosono et al., 2003).  Ci exists in an activatory and an inhbitory forms.  Th node Ci here represents the activatory form. Hh signalling prmotes promotes the development of VM and FB via Ci (Azpiazu et al., 1996 ; Reichmann et al.,1998).
- Fz: levels 0-1
- en: levels 0-1
- hh: levels 0-1
- Epidermal growth factor receptor: symbol Egfr; levels 0-1. DER (Drosophila Epidermal growth factor Receptor homolog), has been shown to fulfill multiple roles during  development. In the embryo, it plays a role in the establishment of ventral ectodermal fates and differentiation of the midline glial cells (Raz and Shilo, 1991, 1992), Malpighian tubule development (Baumann and Skaer, 1993), germ-band retraction, and head development (Schejter and Shilo, 1989; Clifford and Schiipbach 1990).  During imaginal disc development, DER was shown to be essential for the proliferation of disc cells (Clifford and  Schfpbach, 1990), vein and bristle formation in t
- Rolled or MAPK, dpERK: symbol Rl; levels 0-1. Rolled (RL) is essential to the proper functioning of the RAS signalling pathway. After phosphorylation by  DSOR1 and translocation in the nucleus, RL phosphorylates PNT, enabling it to activate pathway target genes.   Cells with a loss of function in rolled, as expected, produce the same cell-death phenotype as seen in an EGF loss of function [43]
- Pointed: symbol Pnt; levels 0-1
- pGro: levels 0-1
- Gro: levels 0-1
- ind: levels 0-1
- vnd: levels 0-1. ﻿We find that in vnd embryos, intermediate column markers are ectopically expressed in the ventral column. Ind is detected in both ventral and intermediate column neuroectoderm (Fig. 3B; Table 1) and neuroblasts (Fig. 3E; Table 1), although because some ventral neuroblasts do not form in vnd embryos, the intermediate column neu- roblasts often shift to a more ventral position (Fig. 3E). The intermediate column marker Huckebein is also de- tected in both the ventral and intermediate columns of row 3 neuroectoderm (Fig. 3H; Table 1) and neuroblasts (13% in the ventral column; n = 311 hemisegment
- msh: levels 0-1. ﻿where the msh domain is patterned due to repression of dpp  ﻿Strong repression of ind in dorsal neuro- ectodermal cells near the epidermal source of Dpp relieves Ind-dependent repression ofmsh in adorsal-most stripe ofneuroectodermal cells. Con- sistent with these genetic findings, biochemical studies have identified SEs mediating BMP re- pression in cis-regulatory modules (CRMs) of the msh versus ind genes. Mad/Med/Shn complexes bind with higher affinity to an SE site in the ind CRM than to those in the msh CRM (37). This difference in binding affinities is relevant in vivo because replacing
- gooseberry: symbol gsb; levels 0-1
- Glial_cells: levels 0-1
- Neurons: levels 0-1

Logical rules
- Patched: level 1 if not Hh_ex and not en; otherwise 0
   inputs: Hh (inhibits), en (inhibits)
   PMID 12192414
- Smo: level 1 if not Ptc; otherwise 0
   inputs: Patched (inhibits)
- Pka: level 1 if not Smo; otherwise 0
   inputs: Smo (inhibits)
- Ci (Ci_act): level 1 if Smo; otherwise 0
   inputs: Smo (activates)
   PMID 8985186, PMID 9435291
- wg: level 1 if Ci_act or gsb; otherwise 0
   inputs: gooseberry (activates), Ci (Ci_act) (activates)
- Ci (Ci_rep): level 1 if Pka; otherwise 0
   inputs: Pka (activates)
   PMID 8985186, PMID 9435291
- Fz: level 1 if Wg_ex; otherwise 0
   inputs: Wg_ex (activates)
- en: level 1 if Ci_act or Fz; otherwise 0
   inputs: Fz (activates), Ci (Ci_act) (activates)
- hh: level 1 if en and not Ci_rep; otherwise 0
   inputs: Ci (Ci_rep) (inhibits), en (activates)
- Epidermal growth factor receptor: level 1 if Spi and not Aos; otherwise 0
   inputs: Spitz (activates), Aos (inhibits)
   PMID 2515109, PMID 1820687, PMID 1576953, PMID 18369317
- Rolled or MAPK, dpERK: level 1 if Egfr; otherwise 0
   inputs: Epidermal growth factor receptor (activates)
   PMID 16600911
- Pointed: level 1 if Rl; otherwise 0
   inputs: Rolled or MAPK, dpERK (activates)
- pGro: level 1 if Rl or pGro; otherwise 0
   inputs: pGro (activates), Rolled or MAPK, dpERK (activates)
- Gro: level 1 if not pGro; otherwise 0
   inputs: pGro (inhibits)
- ind: level 1 if not vnd and not Gro and en; otherwise 0
   inputs: vnd (inhibits), Gro (inhibits), en (activates)
- vnd: level 1 if Pnt and not ind; otherwise 0
   inputs: Pointed (activates), ind (inhibits)
- msh: level 1 if not vnd and not ind; otherwise 0
   inputs: vnd (inhibits), ind (inhibits)
- gooseberry: level 1 if not Ptc and wg; otherwise 0
   inputs: Patched (inhibits), wg (activates)
- Glial_cells: level 1 if msh and ((wg and gsb) or en); otherwise 0
   inputs: wg (activates), gooseberry (activates), en (activates), msh (activates)
- Neurons: level 1 if (vnd or ind or msh) and ((wg and gsb) or en); otherwise 0
   inputs: vnd (activates), wg (activates), ind (activates), gooseberry (activates), en (activates), msh (activates)